Targeted demethylation of EphA7 inhibits tumorigenesis via the SP1/DNMT1 & PI3K/AKT axis and improves the response to multiple therapies in cervical cancer
Targeted demethylation of the EphA7 promoter inhibits tumorigenesis via the SP1/DNMT1 and PI3K/AKT axes and improves the response to multiple therapies in cervical cancer. Wenfan Zhang, et al. Cell Death Dis. 2025 Dec;16(1). PMC12012199, F7

As in our previous research, EphA7 was significantly hypermethylated in CC tissues, and the CRISPR-dCas9-Tet1 system was used to reduce the promoter methylation of EphA7 by reactivating its expression, which provided strong evidence that promoter methylation of EphA7 is inversely correlated with gene expression in CC. In this study, we found that the promoter demethylation of EphA7 via the CRISPR-dCas9-Tet1 system inhibited proliferation, migration and EMT, and induced apoptosis through the PI3K/AKT signaling pathway. Moreover, we found that E2 could impair SP1, reduce the methylation of EphA7, and reverse the expression of EphA7 by reducing the expression of DNMT1 via the SP1/ER axis. Furthermore, the chemosensitivity of CaSki and SiHa cells to cisplatin and paclitaxel was effectively improved with the demethylation of EphA7, and the demethylation of EphA7 was associated with a favorable response to therapy and a favorable prognosis for CC patients. In addition, pooled analysis indicated that EphA7 hypermethylation was positively correlated with tumor purity but negatively correlated with immune infiltration, CTLs and IC activity, and the expression of EphA7 was significantly positively correlated with TMB, MSI, and SNV neoantigens, suggesting a better prognosis with EphA7 demethylation/high expression. Overall, specific demethylation of the EphA7 promoter and restoration of endogenous EphA7 expression by dCas9-Tet1 hold promising therapeutic applications and offer a favorable prognosis for CC

Candidate Homo sapiens genes, from OCR of the figure and alias matching: EPHA7, EFNA5, DNMT1, SP1
